Candidate Homo sapiens genes, from OCR of the figure and alias matching: GCK, FAS, ACLY, CPT1A

Caption: The schematic highlights insulin-stimulated (green dashed arrows) hepatic metabolic flux in the fed state that promotes energy storage. This is balanced by inhibition of glucose usage when ATP flux is high (red dashed arrows). The available pathways are denoted with light-blue boxes, the important enzymes in italics, and metabolic intermediates in bold. Abbreviations in alphabetical order are as follows: ACC, acetyl-CoA carboxylase; ACLY, ATP-citrate lyase; CoA, Coenzyme-A; CPT1a, carnitine palmitoyltransferase-1a; FAS, fatty acid synthase; F6P, fructose 6-phosphate; F1,6P2, fructose 1,6-bisphosphate; FADH2, flavin adenine dinucleotide (reduced); G6P, glucose 6-phosphate; GCK, glucokinase (hexokinase IV); GS, glycogen synthase; NADH, nicotinamide adenine dinucleotide (reduced); OxPhos, oxidative phosphorylation pathway; PDH, pyruvate dehydrogenase complex; PFK-1, phosphofructokinase-1; PPP, pentose phosphate pathway; SREBP-1c, sterol regulatory element binding protein-1c; TCA, tricarboxylic acid cycle
Paper: Fructose: Metabolic signal and modern hazard. Richard J Johnson, et al. Nat Metab. 2026 May;8(5). PMC13178449, F1
Pathway figure: Hepatocyte Glucose Metabolism
